MNXR193014: reaction in the MetaNetX namespace

Reaction: 71-hydroxychlorophyllide a2 + NADP(+) + H2O = H(+) + chlorophyllide a2 + O2 + NADPH
Mass and charge balanced.
Compounds:
- 71-hydroxychlorophyllide a2 (MNXM1136032; metacycM:CPD-22993), C35H30MgN4O6, charge -2, SMILES C=CC1=C(CO)C2=CC3=C(C=C)C(C)=C4C=C5[C@@H](C)[C@H](CCC(=O)[O-])C6=N5~[Mg]5(N43)N3C(=CC1=N2~5)C(C)=C1C(=O)[C-](C(=O)OC)C6=C13
- NADP(+) (MNXM5; chebi:58349), C21H25N7O17P3, charge -3, SMILES NC(=O)C1=CC=C[N+]([C@@H]2O[C@H](COP(=O)([O-])OP(=O)([O-])OC[C@H]3O[C@@H](N4C=NC5=C4N=CN=C5N)[C@H](OP(=O)([O-])[O-])[C@@H]3O)[C@@H](O)[C@H]2O)=C1
- H2O (WATER; mnx:WATER), H2O, charge 0, SMILES [H]O[H]
- H(+) (MNXM1; mnx:PROTON), H, charge 1, SMILES [H+]
- chlorophyllide a2 (MNXM726241; metacycM:DIVINYLCHLOROPHYLLIDE-A), C35H30MgN4O5, charge -2, SMILES C=CC1=C(C)C2=CC3=C(C=C)C(C)=C4C=C5[C@@H](C)[C@H](CCC(=O)[O-])C6=N5~[Mg]5(N43)N3C(=CC1=N2~5)C(C)=C1C(=O)[C-](C(=O)OC)C6=C13
- O2 (MNXM735438; chebi:15379), O2, charge 0, SMILES O=O
- NADPH (MNXM738702; chebi:57783), C21H26N7O17P3, charge -4, SMILES NC(=O)C1=CN([C@@H]2O[C@H](COP(=O)([O-])OP(=O)([O-])OC[C@H]3O[C@@H](N4C=NC5=C4N=CN=C5N)[C@H](OP(=O)([O-])[O-])[C@@H]3O)[C@@H](O)[C@H]2O)C=CC1

The same reaction in each source database:
- MetaCyc RXN-21288: chlorophyllide a2 + dioxygen + NADPH + H+ => 71-hydroxychlorophyllide a2 + H2O + NADP+
